An enzyme

## Reaction
* 6-tuliposide B = tulipalin B + D-glucose

## Reactions in KEGG
* 6-Tuliposide B <=> Tulipalin B + D-Glucose (R11215)

## Substrates
* 6-tuliposide B

## Products
* tulipalin B; D-glucose

Name of this enzyme: tuliposide B-converting enzyme
EC 4.2.99.23
Class: Lyases > Carbon-oxygen lyases > Other carbon-oxygen lyases
Systematic name: 6-tuliposide B D-glucose-lyase (tulipalin B-forming)

## Comment
* The enzyme, characterized from pollen of the plant Tulipa gesneriana (tulip), catalyses the intramolecular transesterification of 6-tuliposide B to form the antibiotic aglycon tulipalin B as a sole product. It does not catalyse the hydrolysis of 6-tuliposide B to form a hydroxy acid. The enzyme has marginal activity with 6-tuliposide A. cf. EC 4.2.99.22, tuliposide A-converting enzyme.

## Orthologs
* tuliposide B-converting enzyme (TCEB, K20507)

## History
* EC 4.2.99.23 created 2016

## References
* Nomura T et al. Molecular identification of tuliposide B-converting enzyme: a lactone-forming carboxylesterase from the pollen of tulip. Plant J 83:252-62 (2015) PMID:25997073
